Regulon: Fur regulon
Species: Granulibacter bethesdensis CGDNIH1
Database: RegPrecise 3
Biological process: Iron homeostasis
Effector: Iron ion, (Fe2+)
Regulator family: FUR
Regulator locus tag: GbCGDNIH1_0390
Regulog: Fur - Rhodospirillales
Regulator type: Transcription factor
Regulation mode: repressor (activator)
Size: 14 genes in 7 operons
Method: comparative genomics reconstruction; positions are relative to the first gene's start codon

Regulated operons:
Operon omp6
  Site: ATTGAGAATACCTCGCATT at -56 (score 5.1)
  omp6 (GbCGDNIH1_1940): TonB-dependent siderophore receptor
Operon cysG
  Site: AATGAGATAAATTCTCTTT at -177 (score 4.3)
  cysG (GbCGDNIH1_0735): Uroporphyrinogen-III methyltransferase (EC 2.1.1.107)
Operon fhuA
  Site: AATGAGAACGATTATTATA at -1 (score 4.5)
  fhuA (GbCGDNIH1_0172): TonB-dependent siderophore receptor
Operon GbCGDNIH1_2379-fhuF
  Site: ATTGCAATTGATATTCATT at -36 (score 4.8)
  GbCGDNIH1_2379: Major facilitator superfamily MFS_1
  fhuF (GbCGDNIH1_2380): Ferric reductase (1.6.99.14)
Operon GbCGDNIH1_2378-GbCGDNIH1_2377-GbCGDNIH1_2376-iucD
  Site: AATGAATATCAATTGCAAT at -29 (score 4.8)
  GbCGDNIH1_2378: Siderophore synthetase large component, acetyltransferase
  GbCGDNIH1_2377: Siderophore synthetase small component, acetyltransferase
  GbCGDNIH1_2376: Siderophore synthetase component, ligase
  iucD (GbCGDNIH1_2375): Siderophore biosynthesis protein, monooxygenase
Operon GbCGDNIH1_0620-omp12
  Sites: ATTGATAATCATTATTAGA at -235 (score 4.2); AAAGATATTACAGTTCATT at -171 (score 3)
  GbCGDNIH1_0620: Hypothetical protein
  omp12 (GbCGDNIH1_0619): TonB-dependent siderophore receptor
Operon exbB-exbD-tonB
  Site: CTTGCGAATAATTCGCAAC at -30 (score 5.2)
  exbB (GbCGDNIH1_0039): biopolymer transport ExbB protein
  exbD (GbCGDNIH1_0040): biopolymer transport ExbD protein
  tonB (GbCGDNIH1_0041): Ferric siderophore transport system, periplasmic binding protein TonB
